ssbp3a (ZFIN:ZDB-GENE-070705-484)
GO-CAM causal activity model. Organism: Danio rerio.

Annotated activities:
- ssbp3a acts causally upstream of or within peripheral nervous system neuron axonogenesis [mutant phenotype: PMID 21056553]